Regulon: Fur regulon
Species: Microcystis aeruginosa NIES-843
Database: RegPrecise 3
Biological process: Iron homeostasis
Effector: Iron ion, (Fe2+)
Regulator family: FUR
Regulator locus tag: MAE_37080
Regulog: Fur - Cyanobacteria
Regulator type: Transcription factor
Regulation mode: repressor
Size: 15 genes in 10 operons
Method: comparative genomics reconstruction; positions are relative to the first gene's start codon

Regulated operons:
Operon psbD-psbC
  Site: ATTTGTAATTTTTTGCTAA at -274 (score 2.9)
  psbD (MAE_41160): Photosystem II, reaction center protein
  psbC (MAE_41150): photosystem II, chlorophyll-binding protein
Operon chlL
  Site: ATTTATATAATTTTTAAGC at -150 (score 2.8)
  chlL (MAE_16230): Light-independent protochlorophyllide reductase, iron-sulfur ATP-binding protein
Operon psaA-psaB
  Site: ATTAATAAACTTTTGTAAA at -297 (score 3.2)
  psaA (MAE_47560): Photosystem I P700 chlorophyll A apoprotein A1
  psaB (MAE_47570): Photosystem I P700 chlorophyll A apoprotein A2
Operon coxB-coxA-coxC
  Site: TTTTAGATATTCTTTAGAT at -216 (score 2.5)
  coxB (MAE_22930): Cytochrome c oxidase, subunit II
  coxA (MAE_22940): Cytochrome c oxidase, subunit I
  coxC (MAE_22950): Cytochrome c oxidase, subunit III
Operon nifJ
  Site: ATTCTGAATATTAATTAAT at -292 (score 3.9)
  nifJ (MAE_38140): Pyruvate-flavodoxin oxidoreductase
Operon sufA
  Site: GATAAGAATTATTCTCAAT at -61 (score 4.9)
  sufA (MAE_56680): Fe ABC transport system, substrate-binding protein
Operon chlH
  Site: ATTAAATATTAATTTTTGT at -247 (score 2.8)
  chlH (MAE_12190): Protoporphyrin IX magnesium chelatase, subunit H
Operon afuC
  Site: TTTGAGAAAGTTTCCTAAT at -117 (score 4.4)
  afuC (MAE_12460): Predicted Fe(3+) ABC transport system, ATP-binding protein
Operon chlN
  Site: ATTAAGTAATTCTTTATAT at -107 (score 2.8)
  chlN (MAE_16250): Light-independent protochlorophyllide reductase, subunit N
Operon ctaA-ctaB
  Site: TCTTTTCAATATTTTTAAT at -282 (score 2.5)
  ctaA (MAE_22920): Heme A synthase
  ctaB (MAE_22910): Protoheme IX farnesyltransferase
